RHEA:50160: N-(5Z,8Z,11Z,14Z)-eicosatetraenoyl-taurine + O2 = N-(12S)-hydroperoxy-(5Z,8Z,10E,14Z)-eicosatetraenoyl-taurine

Left side:
- N-(5Z,8Z,11Z,14Z)-eicosatetraenoyl-taurine [N-arachidonoyltaurine(1−)]: CHEBI:132060; formula C22H36NO4S, charge -1; SMILES CCCCC/C=C\C/C=C\C/C=C\C/C=C\CCCC(=O)NCCS(=O)(=O)[O-]
- O2 [dioxygen]: CHEBI:15379; formula O2, charge 0; SMILES O=O
Right side:
- N-(12S)-hydroperoxy-(5Z,8Z,10E,14Z)-eicosatetraenoyl-taurine [N-[12(S)-hydroperoxy-(5Z,8Z,10E,14Z)-icosatetraenoyl]taurine(1−)]: CHEBI:132061; formula C22H36NO6S, charge -1; SMILES CCCCC/C=C\C[C@@H](/C=C/C=C\C/C=C\CCCC(=O)NCCS(=O)(=O)[O-])OO
Reaction SMILES (left to right): CCCCC/C=C\C/C=C\C/C=C\C/C=C\CCCC(=O)NCCS(=O)(=O)[O-].O=O>>CCCCC/C=C\C[C@@H](/C=C/C=C\C/C=C\CCCC(=O)NCCS(=O)(=O)[O-])OO
Status: approved, chemically balanced.

Enzymes curated in Swiss-Prot (10 proteins, 7 organisms):
- Homo sapiens (Human): ALOX15, Polyunsaturated fatty acid lipoxygenase ALOX15 (P16050; physiological direction left-to-right; by similarity); ALOX12, Polyunsaturated fatty acid lipoxygenase ALOX12 (P18054; physiological direction left-to-right; experimental; PMID:18311922)
- Sus scrofa (Pig): ALOX15, Polyunsaturated fatty acid lipoxygenase ALOX15 (P16469; physiological direction left-to-right; experimental; PMID:18311922)
- Bos taurus (Bovine): ALOX15, Polyunsaturated fatty acid lipoxygenase ALOX15 (P27479; physiological direction left-to-right; by similarity)
- Mus musculus (Mouse): Alox15, Polyunsaturated fatty acid lipoxygenase ALOX15 (P39654; physiological direction left-to-right; by similarity); Alox12, Polyunsaturated fatty acid lipoxygenase ALOX12 (P39655; physiological direction left-to-right; by similarity)
- Oryctolagus cuniculus (Rabbit): ALOX15, Polyunsaturated fatty acid lipoxygenase ALOX15 (P12530; physiological direction left-to-right; by similarity)
- Pongo abelii (Sumatran orangutan) (Pongo pygmaeus abelii): ALOX15, Polyunsaturated fatty acid lipoxygenase ALOX15 (Q5RBE8; physiological direction left-to-right; by similarity)
- Rattus norvegicus (Rat): Alox12, Polyunsaturated fatty acid lipoxygenase ALOX12 (F1LQ70; physiological direction left-to-right; by similarity); Alox15, Polyunsaturated fatty acid lipoxygenase ALOX15 (Q02759; physiological direction left-to-right; by similarity)

Literature: PMID:18311922
